MNXR160313: Omega-6 desaturase (22:6(4Z,7Z,10Z,13Z,16Z,19Z)/18:2(9Z,12Z)) (PC sn-2)

Reaction: Phosphatidylcholine(22:6(4Z,7Z,10Z,13Z,16Z,19Z)/18:1(9Z)) (MNXM1093813) + 2 NADH (MNXM10) + 2 Ferricytochrome b5 (MNXM726596) + O2 (MNXM735438) = Phosphatidylcholine(22:6(4Z,7Z,10Z,13Z,16Z,19Z)/18:2(9Z,12Z)) (MNXM1093814) + 2 Ferrocytochrome b5 (MNXM726614) + 2 NAD(+) (MNXM8) + 2 H2O (WATER)
Not balanced or not checked.
Compounds:
- Phosphatidylcholine(22:6(4Z,7Z,10Z,13Z,16Z,19Z)/18:1(9Z)) (MNXM1093813; biggM:pc226n31819Z)
- NADH (MNXM10; chebi:57945), C21H27N7O14P2, charge -2, SMILES NC(=O)C1=CN([C@@H]2O[C@H](COP(=O)([O-])OP(=O)([O-])OC[C@H]3O[C@@H](N4C=NC5=C4N=CN=C5N)[C@H](O)[C@@H]3O)[C@@H](O)[C@H]2O)C=CC1
- Ferricytochrome b5 (MNXM726596; biggM:ficytb5)
- O2 (MNXM735438; chebi:15379), O2, charge 0, SMILES O=O
- Phosphatidylcholine(22:6(4Z,7Z,10Z,13Z,16Z,19Z)/18:2(9Z,12Z)) (MNXM1093814; biggM:pc226n3182n6)
- Ferrocytochrome b5 (MNXM726614; biggM:focytb5)
- NAD(+) (MNXM8; chebi:57540), C21H26N7O14P2, charge -1, SMILES NC(=O)C1=CC=C[N+]([C@@H]2O[C@H](COP(=O)([O-])OP(=O)([O-])OC[C@H]3O[C@@H](N4C=NC5=C4N=CN=C5N)[C@H](O)[C@@H]3O)[C@@H](O)[C@H]2O)=C1
- H2O (WATER; mnx:WATER), H2O, charge 0, SMILES [H]O[H]

The same reaction in each source database:
- BiGG PCD12DS_DHA_LNA_sn2_c (Omega-6 desaturase (22:6(4Z,7Z,10Z,13Z,16Z,19Z)/18:2(9Z,12Z)) (PC sn-2)): 2 H2O H2O + 2 Nicotinamide adenine dinucleotide + 2 Ferrocytochrome b5 + Phosphatidylcholine(22:6(4Z,7Z,10Z,13Z,16Z,19Z)/18:2(9Z,12Z)) = 2 Nicotinamide adenine dinucleotide - reduced + O2 O2 + 2 Ferricytochrome b5 + Phosphatidylcholine(22:6(4Z,7Z,10Z,13Z,16Z,19Z)/18:1(9Z))
